Reaction: Hydroxylamine + Phenylalaninamide <-> NH3 + Phenylalaninoylhydroxamic acid (SABIO-RK)

Rhodococcus sp.: amidase (EC 3.5.1.4). Source: Acyl transfer activity of an amidase from Rhodococcus sp. strain R312: formation of a wide range of hydroxamic acids (PMID 9687439).
  Phenylalaninamide + Hydroxylamine => Phenylalaninoylhydroxamic acid + NH3; rate law Ping Pong Bi Bi; recombinant; pH 8, 22 °C; Km(Hydroxylamine) 0.019 M, concentration(Phenylalaninamide) 0.1 M, concentration(Hydroxylamine) 0.5 M, concentration(unknown compound) 0.00165 mg/ml, Km(Phenylalaninamide) 0.0011 M, kcat 6.2 s^-1